Reaction: H2O + 2,3-Diketo-5-methylthiopentyl-1-phosphate <-> Phosphate + 1,2-Dihydroxy-5-(methylthio)pent-1-en-3-one (SABIO-RK)